MNXR168186: mitochondrial tRNA pseudouridine(27/28) synthase

Reaction: uridine(27/28) in mitochondrial tRNA = pseudouridine(27/28) in mitochondrial tRNA
Not balanced or not checked.
EC numbers: 5.4.99.44 (mitochondrial tRNA pseudouridine(27/28) synthase)

The same reaction in each source database:
- Rhea 42560: uridine(27/28) in mitochondrial tRNA = pseudouridine(27/28) in mitochondrial tRNA
